Curated chemical-gene interactions, Comparative Toxicogenomics Database
Organism: Rattus norvegicus

Interactions in context:
- the compound inhibits the reaction [Dimethylnitrosamine results in increased phosphorylation of SMAD2 protein] (PMID 14568256)
- the compound inhibits the reaction [Dimethylnitrosamine results in increased expression of and results in increased activity of TGFB1 protein] (PMID 14568256)

Compound: Leu-Ser-Lys-Leu peptide (MeSH C487834)
